lolitrem B biosynthesis (MetaCyc pathway; reactions matched in BKMS-react)

-  (EC 2.5.1); no enzyme assigned: Terpendole I + 2 Dimethylallyl diphosphate <=> 20,21-Diprenylterpendole I + 2 Diphosphate
   note: natural substrates
   ids: MetaCyc RXN-15959
-  (EC 2.5.1): Terpendole I + Dimethylallyl diphosphate <=> Terpendole J + Diphosphate
   note: natural substrates
   ids: MetaCyc RXN-15961
-  (EC 2.5.1); no enzyme assigned: Terpendole J + 2 Dimethylallyl diphosphate <=> 20,21-Diprenylterpendole J + 2 Diphosphate
   note: natural substrates
   ids: MetaCyc RXN-15962
-  (EC 2.5.1): Lolitriol + Dimethylallyl diphosphate <=> Lolitrem E + Diphosphate
   note: natural substrates
   ids: MetaCyc RXN-15964
-  (EC 2.5.1); no enzyme assigned: Terpendole C + 2 Dimethylallyl diphosphate <=> 20,21-Diprenylterpendole C + 2 Diphosphate
   note: natural substrates
   ids: MetaCyc RXN-15966
-  (EC 1.14.14): paspaline + dioxygen + reduced [NADPH-hemoprotein reductase] = terpendole E + oxidized [NADPH-hemoprotein reductase] + H2O
   note: natural substrates, generic, protein
   ids: MetaCyc RXN-15735
- no enzyme assigned: terpendole E + reduced [NADPH-hemoprotein reductase] + dioxygen = terpendole F + oxidized [NADPH-hemoprotein reductase] + H2O
   note: natural substrates, generic, protein
   ids: MetaCyc RXN-15955
- no enzyme assigned: terpendole F + reduced [NADPH-hemoprotein reductase] + dioxygen = terpendole G + oxidized [NADPH-hemoprotein reductase] + H2O
   note: natural substrates, generic, protein
   ids: MetaCyc RXN-15956
- no enzyme assigned: terpendole G + reduced [NADPH-hemoprotein reductase] + dioxygen = terpendole B + oxidized [NADPH-hemoprotein reductase] + formate + H2O + H+
   note: natural substrates, generic, protein
   ids: MetaCyc RXN-15957
-  (EC 1.14.14): terpendole B + reduced [NADPH-hemoprotein reductase] + dioxygen = terpendole I + oxidized [NADPH-hemoprotein reductase] + H2O
   note: natural substrates, generic, protein
   ids: MetaCyc RXN-15958
-  (EC 1.14.14): 20,21-diprenylterpendole I + reduced [NADPH-hemoprotein reductase] + dioxygen = lolitriol + oxidized [NADPH-hemoprotein reductase] + H2O
   note: natural substrates, generic, protein
   ids: MetaCyc RXN-15960
-  (EC 1.14.14): 20,21-diprenylterpendole J + reduced [NADPH-hemoprotein reductase] + dioxygen = lolitrem E + oxidized [NADPH-hemoprotein reductase] + H2O
   note: natural substrates, generic, protein
   ids: MetaCyc RXN-15963
-  (EC 1.14.19): terpendole J + reduced [NADPH-hemoprotein reductase] + dioxygen = terpendole C + oxidized [NADPH-hemoprotein reductase] + H2O
   note: natural substrates, generic, protein
   ids: MetaCyc RXN-15965
-  (EC 1.14.14): 20,21-diprenylterpendole C + reduced [NADPH-hemoprotein reductase] + dioxygen = lolitrem B + oxidized [NADPH-hemoprotein reductase] + H2O
   note: natural substrates, generic, protein
   ids: MetaCyc RXN-15967
-  (EC 1.14.19): lolitrem E + reduced [NADPH-hemoprotein reductase] + dioxygen = lolitrem B + oxidized [NADPH-hemoprotein reductase] + H2O
   note: natural substrates, generic, protein
   ids: MetaCyc RXN-15968
Gene names in square brackets are Swiss-Prot proteins with that EC number.